Dnajc4 (MGI:MGI:1927346)
GO-CAM causal activity model. Organism: Mus musculus.

Other statements:
- Dnajc4 (located in mitochondrion) [high throughput direct assay: PMID 18614015]